ethyl 3-oxobutanoate + NADPH + H(+) = ethyl (R)-3-hydroxybutanoate + NADP(+)
Rhea reaction RHEA:68144

Left side:
- ethyl 3-oxobutanoate [ethyl acetoacetate]: CHEBI:4893; formula C6H10O3, charge 0; SMILES CCOC(=O)CC(C)=O
- NADPH [NADPH(4−)]: CHEBI:57783; formula C21H26N7O17P3, charge -4; SMILES NC(=O)C1=CN([C@@H]2O[C@H](COP(=O)([O-])OP(=O)([O-])OC[C@H]3O[C@@H](n4cnc5c(N)ncnc54)[C@H](OP(=O)([O-])[O-])[C@@H]3O)[C@@H](O)[C@H]2O)C=CC1
- H(+) [hydron]: CHEBI:15378; formula H, charge 1; SMILES [H+]
Right side:
- ethyl (R)-3-hydroxybutanoate: CHEBI:28707; formula C6H12O3, charge 0; SMILES CCOC(=O)C[C@@H](C)O
- NADP(+) [NADP(3−)]: CHEBI:58349; formula C21H25N7O17P3, charge -3; SMILES NC(=O)c1ccc[n+]([C@@H]2O[C@H](COP(=O)([O-])OP(=O)([O-])OC[C@H]3O[C@@H](n4cnc5c(N)ncnc54)[C@H](OP(=O)([O-])[O-])[C@@H]3O)[C@@H](O)[C@H]2O)c1
Reaction SMILES (left to right): CCOC(=O)CC(C)=O.NC(=O)C1=CN([C@@H]2O[C@H](COP(=O)([O-])OP(=O)([O-])OC[C@H]3O[C@@H](N4C=NC5=C4N=CN=C5N)[C@H](OP(=O)([O-])[O-])[C@@H]3O)[C@@H](O)[C@H]2O)C=CC1.[H+]>>CCOC(=O)C[C@@H](C)O.NC(=O)C1=CC=C[N+]([C@@H]2O[C@H](COP(=O)([O-])OP(=O)([O-])OC[C@H]3O[C@@H](N4C=NC5=C4N=CN=C5N)[C@H](OP(=O)([O-])[O-])[C@@H]3O)[C@@H](O)[C@H]2O)=C1
Status: approved, chemically balanced.
Gene Ontology function: GO:0004090 carbonyl reductase (NADPH) activity
Comment: Evidence for this reaction published in: DOI=10.1080/10242420600893827 Weckbecker A., Hummel W. Cloning, expression, and characterization of an (R)-specific alcohol dehydrogenase from Lactobacillus kefir. Biocatal. Biotrans. 24:380-389 (2006)
Specific form of: a secondary alcohol + NADP(+) = a ketone + NADPH + H(+) (RHEA:19257)

Enzymes curated in Swiss-Prot (1 proteins, 1 organisms):
- Lentilactobacillus kefiri (Lactobacillus kefiri): adh, NADP-dependent (R)-specific alcohol dehydrogenase (Q6WVP7; experimental)
